A compound

[Properties]
  Formula: C7H7NO3
  Exact mass: 153.0426
  Mol weight: 153.14

[Reactions]
  o-Nitrobenzoate + 2 NADPH + 2 H+ <=> this compound + 2 NADP+ + H2O (R07727, EC 1.7.1.-)
  this compound <=> 3-Hydroxyanthranilate (R07730, EC 5.4.99.-)
  this compound + 2 H+ <=> Anthranilate + H2O (R07734, EC 1.4.-.-)

[Pathways]
  Aminobenzoate degradation (map00627)
  Microbial metabolism in diverse environments (map01120)

This compound is o-Hydroxylaminobenzoate.
KEGG compound C16235
Also called: 2-Hydroxylaminobenzoic acid

[Cross-references]
  PubChem: 47205543
  ChEBI: 25618
  KNApSAcK: C00007557
  NIKKAJI: J1.228.969C
